Curated chemical-gene interactions, Comparative Toxicogenomics Database
Organism: Rodentia

Interactions in context:
- the compound binds to and results in decreased activity of NR1I3 protein (PMID 16054614)

Compound: Progesterone (MeSH D011374)
